IL16: pathway-derived functional interactions
Reactome functional interaction network. Organism: Homo sapiens.

IL16 is acted on by [catalysis] CASP3.
IL16 is acted on by [expression control] CEBPB, TCF12.
IL16 is functionally linked, without direction, to [same complex, shared input] CD4.